Haloxyfop-P (DE-535): biotransformation pathway (enviPath, EAWAG-SOIL)

Results from two studies (Knowles (2001) and Hale & Trigg (1994)) suggested a possible degradation route for DE-535 under aerobic conditions. DE-535 degraded rapidly to produce DE-535 acid, which was further degraded to DE-535 phenol, DE-535 pyridinol and DE-535 pyridinone. A direct degradation of DE-535 to form DE-535 phenol is also suggested, but no suggestions as to when this route is preferred are indicated. The mineralisation at 20°C accounted for 32% AR with 14C-phenyl labelling and 6.3% AR with 14C-pyridinol labelling after 90 days (one soil). WIth 14C-pyridinol labelling four soils showed a mineralisation of 1.0 - 3.3% AR after 92 days and one soil 6.2% AR after 90 days. Non-extractable residues at 20°C accounted for 44% AR after 90 days with 14C-phenyl labelling and 38% AR with 14C-pyridinol labelling (one soil). Four other soils with 14C-pyridinol labelling had NER values in the range 28 - 35% AR, while one soil differs with only 3.4% AR. The metabolites DE-535 acid, DE-535 phenol, DE-535 pyridinol and DE-535 pyridinone were monitored in the study by Knowles (2001), whereas the study by Hale & Trigg (1994) did not monitor for DE-535 pyridinone. Nevertheless, in the study by Hale & Trigg (1994) an unknown metabolite, referred to as U2, was possible identical to DE-535 pyridinone. The main degradation products were Haloxyfop-R and DE-535 pyridinol. The soil metabolism studies covering six soils under standard conditions showed that Haloxyfop-R far exceeded the trigger value of 10% AR in all six soils with max concentrations ranging from 53 to 91% AR. DE-535 pyridinol too exceeded the trigger value in all the six soils with maximum concentrations from 29 to 52% AR. Therefore, DE-535 acid and DE-535 pyridinol are major metabolites and should be further investigated in field studies.

Transformation steps:
1. CC(C(=O)OC)OC1=CC=C(C=C1)OC2=NC=C(C=C2Cl)C(F)(F)F => C1=C(C=CC(=C1)OC2=NC=C(C=C2Cl)C(F)(F)F)O
2. CC(C(=O)OC)OC1=CC=C(C=C1)OC2=NC=C(C=C2Cl)C(F)(F)F => CC(C(=O)O)OC1=CC=C(C=C1)OC2=NC=C(C=C2Cl)C(F)(F)F; rule bt0024-2218 SMIRKS [#6:2]-[#8:1]-[#6:6](-[#1,#6:3])=[O:7]>>[H][#8]-[#6:2].[#8-:1]-[#6:6](-[#1,#6:3])=[O:7]
3. CN1C=C(C=C(C1=O)Cl)C(F)(F)F => CO2 (C(=O)=O)
4. C1=C(C=CC(=C1)OC2=NC=C(C=C2Cl)C(F)(F)F)O => C1=C(C(=NC=C1C(F)(F)F)O)Cl
5. C1=C(C=CC(=C1)OC2=NC=C(C=C2Cl)C(F)(F)F)O => CO2 (C(=O)=O)
6. CC(C(=O)O)OC1=CC=C(C=C1)OC2=NC=C(C=C2Cl)C(F)(F)F => C1=C(C(=NC=C1C(F)(F)F)O)Cl
7. CC(C(=O)O)OC1=CC=C(C=C1)OC2=NC=C(C=C2Cl)C(F)(F)F => C1=C(C=CC(=C1)OC2=NC=C(C=C2Cl)C(F)(F)F)O; rule bt0023-3854 SMIRKS [H][#6;A;!$([#6]=[#8]):3]!@-[#8:2]!@-[#6;!$([#6]=[#8]):1]>>[#6:1]-[#8:2].[#6;A:3]=O
8. C1=C(C(=NC=C1C(F)(F)F)O)Cl => CO2 (C(=O)=O)